Endoplasmic reticulum stress leads to Unfolded Protein Response
Key event relationship 2711, AOP-Wiki
Upstream event: Endoplasmic reticulum stress
Downstream event: Unfolded Protein Response

Part of:
- Calcium overload in dopaminergic neurons of the substantia nigra leading to parkinsonian motor deficits (AOP 464)